NAD(+) biosynthesis in Candida albicans (strain SC5314 / ATCC MYA-2876) (Yeast)

Class: Cofactor biosynthesis

Sub-pathway: quinolinate from L-kynurenine
Step 1 of 3: Kynurenine 3-monooxygenase, gene BNA4 (CAALFM_C300260CA), UniProt Q5A7M3, EC 1.14.13.9
  L-kynurenine + NADPH + O2 + H(+) = 3-hydroxy-L-kynurenine + NADP(+) + H2O [RHEA:20545]
  Cofactors: FAD
  Location: Mitochondrion outer membrane
  Evidence for the pathway: by sequence model
Step 2 of 3: Kynureninase, gene BNA5 (CAALFM_C108490WA), UniProt Q59QC4, EC 3.7.1.3
  L-kynurenine + H2O = anthranilate + L-alanine + H(+) [RHEA:16813]
  3-hydroxy-L-kynurenine + H2O = 3-hydroxyanthranilate + L-alanine + H(+) [RHEA:25143]
  Cofactors: pyridoxal 5'-phosphate
  Location: Cytoplasm
  Function: Catalyzes the cleavage of L-kynurenine (L-Kyn) and L-3-hydroxykynurenine (L-3OHKyn) into anthranilic acid (AA) and 3-hydroxyanthranilic acid (3-OHAA), respectively.
  Evidence for the pathway: by sequence model
Step 3 of 3: 3-hydroxyanthranilate 3,4-dioxygenase, gene BNA1 (CAALFM_CR05440WA), UniProt Q59K86, EC 1.13.11.6
  3-hydroxyanthranilate + O2 = (2Z,4Z)-2-amino-3-carboxymuconate 6-semialdehyde [RHEA:17953]
  Cofactors: Fe(2+)
  Location: Cytoplasm
  Evidence for the pathway: by sequence model
